Automatic matches of the figure's words to Homo sapiens gene names (unchecked): WNK3, RPIA, EDA

Caption: The metabolic pathways of riboflavin in E. coli and strategies employed to improve riboflavin production and stabilize plasmid. Abbreviations: G6P, d-glucose 6-phosphate; F6P, d-fructose 6-phosphate; FBP, d-fructose 1,6-bisphosphate; GAP, d-glyceraldehyde 3-phosphate; PYR, pyruvate; TCA, tricarboxylic acid cycle; 6-Pgdl, D-glucono-1,5-lactone 6-phosphate; gluconate-6P, 6-phospho-d-gluconate; Ru5P, d-ribulose 5-phosphate; R5P, d-ribose 5-phosphate; PRPP, 5-phospho-alpha-d-ribose 1-diphosphate; PRA, 5-phosphoribosylamine; IMP, inosine monophosphate; XMP, xanthosine 5′-phosphate; GMP, guanosine 5′-phosphate; GDP, guanosine 5′-diphosphate; GTP, guanosine 5′-triphosphate; DARPP, 2,5-diamino-6-(5-phospho-d-ribosylamino)-pyrimidin-4(3H)-one; ARPP, 5-amino-6-(5′-phosphoribosylamino)uracil; ArPP, 5-amino-6-(5′-phospho-d-ribitylamino)uracil; ArP, 5-amino-6-(1-d-ribitylamino)uracil; DHPB, L-3,4-dihydroxybutan-2-one 4-phosphate; DrL, 6,7-dimethyl-8-(D-ribityl)lumazine; RF, riboflavin; FMN, flavin mononucleotide; FAD, flavin adenine dinucleotide
Paper: Construction of antibiotic-free riboflavin producer in Escherichia coli by metabolic engineering strategies with a plasmid stabilization system. Xiaoling Zhang, et al. Synth Syst Biotechnol. 2025 Jun;10(2). PMC11731478, F1
Pathway figure: Metabolic pathways of riboflavin in E
